2 reactions in ModelSEED biochemistry, ordered through shared intermediates.

1. Lauroyl-KDO2-lipid IV(A) + ACP <=> kdo2-lipid iva + Dodecanoyl-ACP
  R05146, rxn06865; EC 2.3.1.-, 2.3.1.241
2. Lauroyl-KDO2-lipid IV(A) + Myristoyl-ACPs <=> kdo2-lipid a + ACP
  MYRISTOYLACYLTRAN-RXN.c, rxn20223; EC 2.3.1.-, 2.3.1.243

Name of this MetaCyc pathway: (Kdo)2-lipid A biosynthesis I
Classes: Lipopolysaccharide Biosynthesis; Cell Structure Biosynthesis; Fatty Acid and Lipid Biosynthesis
Contained in: superpathway of (Kdo)2-lipid A biosynthesis; superpathway of lipopolysaccharide biosynthesis